# beta-1,2,3,4,5,6-Hexachlorocyclohexane <=> delta-3,4,5,6-Tetrachlorocyclohexene + 2 Cl-
KEGG reaction R05533

Equation:
beta-1,2,3,4,5,6-Hexachlorocyclohexane <=> delta-3,4,5,6-Tetrachlorocyclohexene + 2 Cl-

Compounds:
- Cl- (C00698, Cl)
- beta-1,2,3,4,5,6-Hexachlorocyclohexane (C06988, C6H6Cl6)
- delta-3,4,5,6-Tetrachlorocyclohexene (C06989, C6H6Cl4)

Substrate-product pairs:
- beta-1,2,3,4,5,6-Hexachlorocyclohexane / delta-3,4,5,6-Tetrachlorocyclohexene (RC01405)

Pathways:
- Chlorocyclohexane and chlorobenzene degradation (map00361)
- Microbial metabolism in diverse environments (map01120)
